# HBV HBx to TGF-beta signaling pathway
KEGG network element N00531, Homo sapiens
Type: Pathogen

Definition:
X -> TGFB -> (TGFBR2+TGFBR1) -> (SMAD2,SMAD3) == SMAD4

Steps:
1) X activates TGFB (TGFB1, TGFB2, TGFB3).
2) TGFB activates (TGFBR2+TGFBR1).
3) (TGFBR2+TGFBR1) activates (SMAD2,SMAD3).
4) (SMAD2,SMAD3) forms a complex with SMAD4.

Perturbants:
K21854 (X)  X; HBV protein X

Genes:
TGFB1; transforming growth factor beta 1 (GeneID 7040)
TGFB2; transforming growth factor beta 2 (GeneID 7042)
TGFB3; transforming growth factor beta 3 (GeneID 7043)
TGFBR2; transforming growth factor beta receptor 2 (GeneID 7048)
TGFBR1; transforming growth factor beta receptor 1 (GeneID 7046)
SMAD2; SMAD family member 2 (GeneID 4087)
SMAD3; SMAD family member 3 (GeneID 4088)
SMAD4; SMAD family member 4 (GeneID 4089)

Network maps:
TGFB signaling (nt06507)
Hepatocellular carcinoma (nt06263)
Hepatitis B virus (HBV) (nt06162)

Pathways:
Hepatitis B (hsa05161)

Diseases:
Hepatocellular carcinoma (H00048)

References:
Yoo YD et al. Regulation of transforming growth factor-beta 1 expression by the hepatitis B virus (HBV) X transactivator. Role in HBV pathogenesis. J Clin Invest 97:388-95 (1996) PMID:8567959
Feitelson MA et al. Putative roles of hepatitis B x antigen in the pathogenesis of chronic liver disease. Cancer Lett 286:69-79 (2009) doi:10.1016/j.canlet.2008.12.010
